Organism: Bacillus subtilis 168
Source: SubtiWiki

Genes in order:
1. hemA (BSU_28170): glutamyl-tRNA reductase
2. hemX (BSU_28160): regulatory protein, protease?
3. hemC (BSU_28150): hydroxymethylbilane synthase
4. hemD (BSU_28140): uroporphyrinogen-III synthase
5. hemB (BSU_28130): porphobilinogen synthase
6. hemL (BSU_28120): glutamate-1-semialdehyde aminotransferase

Repressed by: perR
Sigma factor: sigA

Operon: hemA to hemL operon
